DDMS
Mus musculus, Comparative Toxicogenomics Database, MeSH C117975

Interactions in context:
- AGT protein modified form results in increased susceptibility to DDMS (PMID 15699457)
